Relations of Homo sapiens ST6GALNAC5 in KEGG, through Pathway Commons
Pathway Commons derived these pairs by rule from the database's reactions. Any PMIDs belong to those reactions, and may not test the pair.

ST6GALNAC5 catalyses a step that follows the step catalysed by ADPRM; ENTPD3.